DhcA, dehydrocarnitine CoA transferase, subunit A (dhcA, PA1999); also called pcaI; atoD; scoA

Organism: Pseudomonas aeruginosa PAO1
Location: Cytoplasmic
General function: metabolic process, carnitine catabolic process
Specific function: CoA-transferase activity